Kinetic measurements of one enzymatic reaction
Mus musculus: With reduced flavin or flavoprotein as one donor, and incorporation of one atom of oxygen (EC 1.14.14), Cyp7b1 (Q60991). Source: Cyp7b, a novel brain cytochrome P450, catalyzes the synthesis of neurosteroids 7alpha-hydroxy dehydroepiandrosterone and 7alpha- hydroxy pregnenolone (PMID 9144166).
  - forward direction; tissue brain

Reaction: H+ + NADPH + O2 + Estradiol-17beta <-> H2O + NADP+ + 7alpha-Hydroxyestradiol (SABIO-RK)